A drug

[Properties]
  Formula: C4634H7226N1300O1429S36
  Exact mass: 105102.2674
  Mol weight: 105167.23
  Type: Peptide Enzyme replacement therapy product
  Sequence: VIPAEEENPA FWNRQAAEAL DAAKKLQPIQ KVAKNLILFL GDGLGVPTVT ATRILKGQKN GKLGPETPLA MDRFPYLALS KTYNVDRQVP DSAATATAYL CGVKANFQTI GLSAAARFNQ CNTTRGNEVI SVMNRAKQAG KSVGVVTTTR VQHASPAGTY AHTVNRNWYS DADMPASARQ EGCQDIATQL ISNMDIDVIL GGGRKYMFPM GTPDPEYPAD ASQNGIRLDG KNLVQEWLAK HQGAWYVWNR TELMQASLDQ SVTHLMGLFE PGDTKYEILR DPTLDPSLME MTEAALRLLS RNPRGFYLFV EGGRIDHGHH EGVAYQAVTE AVMFDDAIER AGQLTSEEDT LTLVTADHSH VFSFGGYPLR GSSIFGLAPG KARDRKAYTV LLYGNGPGYV LKDGARPDVT ESESGSPEYR QQSAVPLDEE THGGEDVAVF ARGPQAHLVH GVQEQSFVAH VMAFAACLEP YTACDLALPA CTTD (Disulfide bridge: 121-183, 467-484, 481-481', 121'-183', 467'-484')

[Efficacy]
  Enzyme replacement (intestinal alkaline phosphatase)

[Targets]
  ALPI (IAP)

[Pathways of the targets]
  Thiamine metabolism (hsa00730)
  Folate biosynthesis (hsa00790)

This drug is Ilofotase alfa (USAN/INN).
KEGG drug D12277

[Classification]
  Target-based classification of drugs > Enzymes > Hydrolases (EC3) > Phosphatases > ALPI (IAP)

[Comment]
  Treatment of sepsis-associated acute kidney injury

[Cross-references]
  CAS: 2387636-92-0
  PubChem: 497620690
